HSPA1A (heat shock 70kDa protein 1A)
Signalling relations curated in SPIKE. Organism: Homo sapiens.

- Member of: HSP70 (family)
- Upstream: ATR regulates (effect not stated) HSPA1A by phosphorylation. QIN [Mu 2007, PMID 17478428]
- Upstream: ABL1 activates (+) HSPA1A by phosphorylation [Boyle 2007, PMID 17892306] [Colicelli 2010, PMID 20841568]
- Downstream: HSPA1A activates (+) DCLRE1B by physical interaction [Anders 2009, PMID 19411856]
- Downstream: HSPA1A inhibits (-) apoptosome by physical interaction, acting on APAF1 [Saleh 2000, PMID 10934467]
- Interacts with: CHUK (Y2H) [PMID 14743216, 17145710]; DNAJB11 (IP) [PMID 16713569]; HSF1 (IP) [PMID 16713569]; MAP3K1 (Y2H) [PMID 14743216, 17145710]; MAP3K3 (Y2H) [PMID 14743216, 17145710]; MAP3K5 (IP) [PMID 16713569]; BAG3 (IP) [PMID 16713569]; TNFRSF1B (Y2H) [PMID 14743216, 17145710]; TNFRSF1A (Y2H) [PMID 14743216, 17145710]; TRAF6 (Y2H) [PMID 14743216, 17145710]; TRAF2 (Y2H) [PMID 14743216, 17145710]; TRAF1 (Y2H) [PMID 14743216, 17145710]; TP53 (IP) [PMID 16713569]; MAP3K7 (Y2H) [PMID 14743216, 17145710]; NFKBIE (Y2H) [PMID 17145710]; NFKBIB (Y2H) [PMID 17145710]; NFKBIA (Y2H) [PMID 17145710]; NFKB2 (Y2H) [PMID 14743216, 17145710]; NFKB1 (IP) [PMID 14743216]; TANK (Y2H) [PMID 14743216, 17145710]; ST13 (IP) [PMID 16713569]; AIFM1 (IP) [PMID 16713569]; SOX9 (IP) [PMID 11356186, 16713569]; MSR1 (IP) [PMID 16713569]; SLC5A1 (IP) [PMID 16713569]
- Interacts with: HSP90AB1 (Y2H) [PMID 17145710]; STUB1 (IP) [PMID 16275660, 16713569]; APAF1 (IP) [PMID 16713569]; BCL2 (IP) [PMID 16713569]; TCERG1 (IP) [PMID 16713569]; ATXN1 (IP) [PMID 16713569]; TAB1 (Y2H) [PMID 14743216, 17145710]; PPP1R15A (IP) [PMID 16713569]; TAB2 (Y2H) [PMID 14743216, 17145710]; RIPK3 (Y2H) [PMID 14743216, 17145710]; CFTR (Y2H) [PMID 17145710]; APOB (IP) [PMID 16713569]; EIF2AK2 (IP) [PMID 16713569]; PGAM5 (Y2H) [PMID 17145710]; TSSK6 (Y2H) [PMID 17145710]; EGFR (Y2H) [PMID 17145710]; H2AX (IP) [PMID 20000738]; PEX5 (IP) [PMID 16713569]; PTMA (IP) [PMID 16713569]; REL (Y2H) [PMID 17145710]; RELA (Y2H) [PMID 14743216, 17145710]; RELB (Y2H) [PMID 14743216, 17145710]; IKBKG (IP) [PMID 14743216, 16713569]; IKBKE (Y2H) [PMID 14743216, 17145710]; IKBKB (Y2H) [PMID 14743216, 17145710]
- Interacts with: RIPK1 (Y2H) [PMID 14743216, 17145710]; TRADD (Y2H) [PMID 14743216, 17145710]; BAG4 (IP) [PMID 16713569]; KRT7 (IP) [PMID 16713569]; NQO1 (IP) [PMID 16713569]; APEX1 (IP) [PMID 16713569]; FANCC (IP) [PMID 16713569]; DNAJB1 (IP) [PMID 16713569, 20026329]; DNAJA3 (IP) [PMID 16713569]; RIPK2 (Y2H) [PMID 14743216, 17145710]; TRIM24 (IP) [PMID 16713569]; MAP3K14 (Y2H) [PMID 14743216, 17145710]; MAP3K8 (Y2H) [PMID 17145710]; RAPGEF2 (Y2H) [PMID 20936779]; BAG6 (IP) [PMID 16713569]; TERF2IP (Y2H) [PMID 17145710]; BAG2 (IP) [PMID 16713569]; TBK1 (Y2H) [PMID 14743216, 17145710]; CDH1 (Y2H) [PMID 17145710]